Pathway: L-histidine biosynthesis
Organism: Xanthomonas oryzae pv. oryzae (strain KACC10331 / KXO85)

Class: Amino-acid biosynthesis

Sub-pathway: L-histidine from 5-phospho-alpha-D-ribose 1-diphosphate
Step 1 of 9: ATP phosphoribosyltransferase, gene hisG (XOO2255), UniProt Q5H0L2, EC 2.4.2.17
  1-(5-phospho-beta-D-ribosyl)-ATP + diphosphate = 5-phospho-alpha-D-ribose 1-diphosphate + ATP [RHEA:18473]
  Cofactors: Mg(2+)
  Regulation: Feedback inhibited by histidine.
  Location: Cytoplasm
  Evidence for the pathway: by sequence model
Step 4 of 9: 1-(5-phosphoribosyl)-5-[(5-phosphoribosylamino)methylideneamino] imidazole-4-carboxamide isomerase, gene hisA (XOO2260), UniProt Q5H0K7, EC 5.3.1.16
  1-(5-phospho-beta-D-ribosyl)-5-[(5-phospho-beta-D-ribosylamino)methylideneamino]imidazole-4-carboxamide = 5-[(5-phospho-1-deoxy-D-ribulos-1-ylimino)methylamino]-1-(5-phospho-beta-D-ribosyl)imidazole-4-carboxamide [RHEA:15469]
  Location: Cytoplasm
  Evidence for the pathway: by sequence model
Step 5 of 9: Imidazole glycerol phosphate synthase subunit HisF, gene hisF (XOO2261), UniProt Q5H0K6, EC 4.3.2.10
  5-[(5-phospho-1-deoxy-D-ribulos-1-ylimino)methylamino]-1-(5-phospho-beta-D-ribosyl)imidazole-4-carboxamide + L-glutamine = D-erythro-1-(imidazol-4-yl)glycerol 3-phosphate + 5-amino-1-(5-phospho-beta-D-ribosyl)imidazole-4-carboxamide + L-glutamate + H(+) [RHEA:24793]
  Location: Cytoplasm
  Function: IGPS catalyzes the conversion of PRFAR and glutamine to IGP, AICAR and glutamate. The HisF subunit catalyzes the cyclization activity that produces IGP and AICAR from PRFAR using the ammonia provided by the HisH subunit.
  Evidence for the pathway: by sequence model
Step 5 of 9: Imidazole glycerol phosphate synthase subunit HisH, gene hisH (XOO2259), UniProt Q5H0K8, EC 4.3.2.10, 3.5.1.2
  5-[(5-phospho-1-deoxy-D-ribulos-1-ylimino)methylamino]-1-(5-phospho-beta-D-ribosyl)imidazole-4-carboxamide + L-glutamine = D-erythro-1-(imidazol-4-yl)glycerol 3-phosphate + 5-amino-1-(5-phospho-beta-D-ribosyl)imidazole-4-carboxamide + L-glutamate + H(+) [RHEA:24793]
  L-glutamine + H2O = L-glutamate + NH4(+) [RHEA:15889]
  Location: Cytoplasm
  Function: IGPS catalyzes the conversion of PRFAR and glutamine to IGP, AICAR and glutamate. The HisH subunit catalyzes the hydrolysis of glutamine to glutamate and ammonia as part of the synthesis of IGP and AICAR. The resulting ammonia molecule is channeled to the active site of HisF.
  Evidence for the pathway: by sequence model
Step 6 of 9: Histidine biosynthesis bifunctional protein HisB, gene hisB (XOO2258), UniProt Q5H0K9, EC 3.1.3.15, 4.2.1.19
  D-erythro-1-(imidazol-4-yl)glycerol 3-phosphate = 3-(imidazol-4-yl)-2-oxopropyl phosphate + H2O [RHEA:11040]
  L-histidinol phosphate + H2O = L-histidinol + phosphate [RHEA:14465]
  Cofactors: Mg(2+)
  Location: Cytoplasm
  Evidence for the pathway: by sequence model
Step 7 of 9: Histidinol-phosphate aminotransferase, gene hisC (XOO2257), UniProt Q5H0L0, EC 2.6.1.9
  L-histidinol phosphate + 2-oxoglutarate = 3-(imidazol-4-yl)-2-oxopropyl phosphate + L-glutamate [RHEA:23744]
  Cofactors: pyridoxal 5'-phosphate
  Evidence for the pathway: by sequence model
Step 8 of 9: Histidine biosynthesis bifunctional protein HisB, gene hisB (XOO2258), UniProt Q5H0K9, EC 3.1.3.15, 4.2.1.19
  D-erythro-1-(imidazol-4-yl)glycerol 3-phosphate = 3-(imidazol-4-yl)-2-oxopropyl phosphate + H2O [RHEA:11040]
  L-histidinol phosphate + H2O = L-histidinol + phosphate [RHEA:14465]
  Cofactors: Mg(2+)
  Location: Cytoplasm
  Evidence for the pathway: by sequence model
Step 9 of 9: Histidinol dehydrogenase, gene hisD (XOO2256), UniProt Q5H0L1, EC 1.1.1.23
  L-histidinol + 2 NAD(+) + H2O = L-histidine + 2 NADH + 3 H(+) [RHEA:20641]
  Cofactors: Zn(2+)
  Evidence for the pathway: by sequence model
